Organism: Armillaria mellea
EC: 1.14.19.-
Specific function: Flavin-dependent halogenase involved in the biosynthesis of melleolides, a range of antifungal and phytotoxic polyketide derivatives composed of an orsellinic acid (OA) moiety esterified to various sesquiterpene alcohols. The halogenase catalyzes the transfer of a single chlorine atom to the melleolide backbone, resulting in a 6'-chloromelleolide product. The enzyme acts on free substrate and does not depend on carrier-protein-dependent acceptor molecules. Can also catalyze the transfer of a single bromine atom to the melleolide backbone in vitro.
Domains: Trp_halogenase (PF04820)

Associated metabolites:
Chlorine atom

Gene Ontology:
Molecular function: monooxygenase activity

References:
PMID 21376582, PMID 23864890, PMID 26952552, PMID 27592257, PMID 29614282, PMID 31488037, PMID 25746621, PMID 31746694, PMID 26655762

Protein: Flavin-dependent halogenase armH4 (gene armH4, UniProt A0A0U3AL34, HMDBP12738); also called ArmH4